Target: AKT serine/threonine kinase 2
Class: enzyme
Family: Akt (Protein kinase B, PKB) family
Genes: human AKT2; mouse Akt2; rat Akt2

Ligands:
- Approved drug: capivasertib (inhibitor, inhibition; pIC50 8.1; human; PMID 23394218)
- Akt inhibitor VIII (allosteric modulator, negative; pIC50 6.7; human; PMID 15664853)
- BAY1125976 (allosteric modulator, negative; pIC50 7.7; human)
- MK-2206 (allosteric modulator, negative; pIC50 7.9; human)
- engasertib (allosteric modulator, inhibition, selective; pIC50 7.1; human; PMID 36127435)
- miransertib (allosteric modulator, inhibition, selective; pIC50 8.4; human; PMID 27305487)
- GSK690693 (inhibitor, inhibition; pIC50 7.9; human; PMID 18800763)
- Hu7691 (inhibitor, inhibition; pIC50 7.0; human; PMID 34375113)
- MS15 (inhibitor, inhibition; pIC50 7.1; human; PMID 36197750)
- NTQ1062 (inhibitor, inhibition; pIC50 8.2; human; PMID 35679512)
- PHT-427 (inhibitor, inhibition; pKi 5.6; human; PMID 20197390)
- afuresertib (inhibitor, inhibition; pKi 8.7; human; PMID 24978597)
- compound 1 [PMID: 20005102] (inhibitor, inhibition; pIC50 7.9; human; PMID 20005102)
- compound E22 [PMID: 31298542] (inhibitor, inhibition; pIC50 8.9; human; PMID 31298542)
- ipatasertib (inhibitor, inhibition; pIC50 7.7; human; PMID 22934575)
- miransertib (inhibitor, inhibition; pIC50 8.9; human; PMID 36197750)
- oridonin (inhibitor, inhibition; pIC50 5.1; human; PMID 29695636)
- pifusertib (inhibitor, inhibition; pIC50 8.8; human; PMID 24934808)
- rizavasertib (inhibitor, inhibition; pKi 9.8; human; PMID 15956255)
- uprosertib (inhibitor, inhibition; pKi 8.9; human; PMID 24978597)